Pathway: fatty acid biosynthesis
Organism: Nitrosomonas europaea (strain ATCC 19718 / CIP 103999 / KCTC 2705 / NBRC 14298)

Class: Lipid metabolism

Member: Beta-ketoacyl-[acyl-carrier-protein] synthase III, gene fabH (NE1646), UniProt Q82U60, EC 2.3.1.180
  malonyl-[ACP] + acetyl-CoA + H(+) = 3-oxobutanoyl-[ACP] + CO2 + CoA [RHEA:12080]
  Location: Cytoplasm
  Evidence for the pathway: by sequence model
